Drug: Cefaclor (USP)
KEGG drug D02352
Also called: Cefaclor monohydrate; Ceclor (TN)

Properties:
  Formula: C15H14ClN3O4S. H2O
  Exact mass: 385.0499
  Mol weight: 385.82

Efficacy:
  Antibacterial, Cell wall biosynthesis inhibitor

Targets:
  penicillin binding protein

Pathways of the targets:
  Peptidoglycan biosynthesis (ko00550)

Class:
  Antibacterial
  DG01710  beta-Lactam antibiotic
  DG01714  Cephalosporin skeleton group
  DG01488  Cephem
  DG01775  Second-generation cephalosporin

Classification:
  Anatomical Therapeutic Chemical (ATC) classification > J ANTIINFECTIVES FOR SYSTEMIC USE > J01 ANTIBACTERIALS FOR SYSTEMIC USE > J01D OTHER BETA-LACTAM ANTIBACTERIALS > J01DC Second-generation cephalosporins > J01DC04 Cefaclor
  USP drug classification > Antibacterials > Beta-lactam, Cephalosporins > Cefaclor
  Drug groups > Antibacterial > DG01710  beta-Lactam antibiotic > DG01714  Cephalosporin skeleton group > DG01488  Cephem > DG00560  Cefaclor
  Drug groups > Antibacterial > DG01775  Second-generation cephalosporin > DG00560  Cefaclor
  Drug classes > Antibacterial > DG01488  Cephem
  Antimicrobials > Antibacterials > Cell wall biosynthesis inhibitor, beta-lactam > Second-generation cephalosporin

Comment:
  ATC code: J01DC04
  Chemical structure group: DG00560
  Product (DG00560): D00256<JP> D02352<US>

Cross-references:
  CAS: 70356-03-5
  PubChem: 7849411
  LigandBox: D02352
